Taurochenodeoxycholic Acid
Danio rerio, Comparative Toxicogenomics Database, MeSH D013655

Effects on cell and tissue processes:
- [Cadmium affects metabolic process] which results in decreased abundance of Taurochenodeoxycholic Acid, in Intestines (PMID 39288879)
- [[Cadmium co-treated with [Polypropylenes results in increased abundance of Microplastics]] affects metabolic process] which results in decreased abundance of Taurochenodeoxycholic Acid, in Intestines (PMID 39288879)
- [[Cadmium co-treated with [Polyvinyl Chloride results in increased abundance of Microplastics]] affects metabolic process] which results in decreased abundance of Taurochenodeoxycholic Acid, in Intestines (PMID 39288879)
- [[Polyvinyl Chloride results in increased abundance of Microplastics] which affects metabolic process] which results in decreased abundance of Taurochenodeoxycholic Acid, in Intestines (PMID 39288879)
